# SRRT
Organism: Homo sapiens
Identifier: Q9BXP5
Protein name: Serrate RNA effector molecule homolog

Regulation collected from pathway and interaction resources:
- Signalling regulators without a cited paper, each acts on SRRT: SRC [PhosphoSite, iPTMnet]
- AR (Androgen receptor) regulates transcription of SRRT [HTRIdb; PMID 20610535]
- Phosphorylation at Tyr92 by SRC [PhosphoSite]
- Phosphorylation at Tyr175 by SRC [PhosphoSite]
- Phosphorylation at Tyr798 by SRC [PhosphoSite]
- Phosphorylation at Tyr836 by SRC [PhosphoSite]
- Binding partners, no direction known: CHD3 [HPRD, SPIKE; PMID 16169070]; GIT1 [HPRD, SPIKE; PMID 16169070]; IMMT [HPRD, SPIKE; PMID 16169070]; NCBP3 [ELM, HINT; PMID 29703953, 26382858, 32960270]; SUMO2 [HINT, SPIKE; PMID 32786267, 16169070]; VIM [HPRD, SPIKE; PMID 16169070]; ZC3H18 [ELM, HINT; PMID 28297668, 36002457, 37329882, 29298432, 33961781]

Intercellular roles and location: intracellular